Ornithine carbamoyltransferase, mitochondrial (gene OTC, UniProt P00480, HMDBP00927, locus Xp21.1); also called OTCase, Ornithine transcarbamylase

Organism: Homo sapiens
Type: enzyme
EC: 2.1.3.3
Location: Mitochondrion matrix
General function: Involved in carboxyl- or carbamoyltransferase activity
Domains: OTCace (PF00185), OTCace_N (PF02729)

Reactions
reaction R01398 (experimental data)

Associated metabolites
Citrulline (PMID 10648527, 16585758); Ornithine (PMID 12399499, 12679340, 15766270, 16585758); Phosphate; Carbamoyl phosphate; Carbamoyl

Pathways
Arginine and proline metabolism (map00330); Arginine and proline metabolism (map00330); Arginine: Glycine Amidinotransferase Deficiency (AGAT Deficiency) (SMP00362); Argininemia (SMP00357); Argininosuccinic Aciduria (SMP00003); Carbamoyl Phosphate Synthetase Deficiency (SMP00002); Citrullinemia Type I (SMP00001); Creatine deficiency, guanidinoacetate methyltransferase deficiency (SMP00504); Guanidinoacetate Methyltransferase Deficiency (GAMT Deficiency) (SMP00188); Hyperornithinemia with gyrate atrophy (HOGA) (SMP00505); Hyperornithinemia-hyperammonemia-homocitrullinuria [HHH-syndrome] (SMP00506); Hyperprolinemia Type I (SMP00361); Hyperprolinemia Type II (SMP00360); L-arginine:glycine amidinotransferase deficiency (SMP00507); Ornithine Aminotransferase Deficiency (OAT Deficiency) (SMP00363); Ornithine Transcarbamylase Deficiency (OTC Deficiency) (SMP00205); Prolidase Deficiency (PD) (SMP00207); Prolinemia Type II (SMP00208); urea cycle; Urea Cycle (SMP00059)

Gene Ontology
Biological process: response to zinc ion; liver development; response to drug; midgut development; protein homotrimerization; urea cycle; arginine biosynthetic process; response to insulin stimulus; response to biotin; anion homeostasis; citrulline biosynthetic process
Cellular component: mitochondrial inner membrane; mitochondrial matrix; ornithine carbamoyltransferase complex
Component: macromolecular complex; protein complex; ornithine carbamoyltransferase complex
Function: binding; catalytic activity; transferase activity; carboxylic acid binding; amino acid binding; transferase activity, transferring one-carbon groups; ornithine carbamoyltransferase activity; carboxyl- or carbamoyltransferase activity
Molecular function: amino acid binding; phospholipid binding; phosphate ion binding; ornithine carbamoyltransferase activity
Process: metabolic process; cellular metabolic process; cellular amino acid and derivative metabolic process; cellular amino acid metabolic process

References
PMID 14702039, PMID 15489334, PMID 15772651, PMID 16959974, PMID 6372096, PMID 2836378, PMID 3895227, PMID 3782067, PMID 8081373, PMID 9852088, PMID 10813810, PMID 8364586, PMID 7627182, PMID 8544185, PMID 3170748, PMID 2474822, PMID 2347583, PMID 1671317, PMID 1721894, PMID 1480464, PMID 8099056, PMID 8019569, PMID 8081398, PMID 7951259, PMID 8530002, PMID 7474905, PMID 8807340, PMID 8956038, PMID 8956045, PMID 8830175, PMID 9286441, PMID 9065786, PMID 9143919, PMID 9266388, PMID 9452024, PMID 9452049, PMID 9452065, PMID 10502831, PMID 10070627, PMID 10737985, PMID 11793483